MNXR194887: reaction in the MetaNetX namespace

Reaction: O-Phosphocholine-Rab1b-mantdGDP + phosphate = O-Phosphocholine-Rab1b-mantGTP + H2O
Not balanced or not checked.
Compounds:
- O-Phosphocholine-Rab1b-mantdGDP (MNXM1137252; sabiorkM:31574)
- phosphate (MNXM9; chebi:43474), HO4P, charge -2, SMILES [H]OP(=O)([O-])[O-]
- O-Phosphocholine-Rab1b-mantGTP (MNXM1137256; sabiorkM:31578)
- H2O (WATER; mnx:WATER), H2O, charge 0, SMILES [H]O[H]
EC numbers: 3.6.5

The same reaction in each source database:
- SABIO-RK 15445: H2O + O-Phosphocholine-Rab1b-mantGTP = Phosphate + O-Phosphocholine-Rab1b-mantdGDP
